Histidine Metabolism in Shigella boydii CDC 3083-94
Subsystem of iSbBS512_1146, a genome-scale metabolic model of Shigella boydii CDC 3083-94. It holds 10 reactions and 9 genes.

1. Phosphoribosylpyrophosphate synthetase (PRPPS), EC 2.7.6.1
   ATP + Alpha-D-Ribose 5-phosphate <=> AMP + H+ + 5-Phospho-alpha-D-ribose 1-diphosphate  (cytosol)
   Genes: prs
   MetaNetX MNXR103215

2. ATP phosphoribosyltransferase (ATPPRT), EC 2.4.2.17
   ATP + 5-Phospho-alpha-D-ribose 1-diphosphate => Diphosphate + 1-(5-Phosphoribosyl)-ATP  (cytosol)
   Genes: hisG
   Rhea 18476, 18475; KEGG R01071; MetaNetX MNXR96132

3. Phosphoribosyl-ATP pyrophosphatase (PRATPP), EC 3.6.1.31
   H2O + 1-(5-Phosphoribosyl)-ATP => H+ + Diphosphate + 1-(5-Phosphoribosyl)-AMP  (cytosol)
   Genes: hisIE
   Rhea 22829, 22828; KEGG R04035; MetaNetX MNXR103155

4. Phosphoribosyl-AMP cyclohydrolase (PRAMPC), EC 3.5.4.19
   H2O + 1-(5-Phosphoribosyl)-AMP => 1-(5-Phosphoribosyl)-5-[(5-phosphoribosylamino)methylideneamino]imidazole-4-carboxamide  (cytosol)
   Genes: hisIE
   Rhea 20049, 20050; KEGG R04037; MetaNetX MNXR103154

5. 1-(5-phosphoribosyl)-5-[(5-phosphoribosylamino)methylideneamino)imidazole-4-carboxamide isomerase (PRMICI), EC 5.3.1.16
   1-(5-Phosphoribosyl)-5-[(5-phosphoribosylamino)methylideneamino]imidazole-4-carboxamide <=> 5-[(5-phospho-1-deoxyribulos-1-ylamino)methylideneamino]-1-(5-phosphoribosyl)imidazole-4-carboxamide  (cytosol)
   Genes: hisA
   Rhea 15471, 15472; KEGG R04640; MetaNetX MNXR103169

6. Imidazole-glycerol-3-phosphate synthase (IG3PS), EC 4.1.3.-, 2.4.2.-
   L-Glutamine + 5-[(5-phospho-1-deoxyribulos-1-ylamino)methylideneamino]-1-(5-phosphoribosyl)imidazole-4-carboxamide => 5-Amino-1-(5-Phospho-D-ribosyl)imidazole-4-carboxamide + D-erythro-1-(Imidazol-4-yl)glycerol 3-phosphate + L-Glutamate + H+  (cytosol)
   Genes: hisH and hisF
   Rhea 24796, 24794; KEGG R04558; MetaNetX MNXR100811

7. Imidazoleglycerol-phosphate dehydratase (IGPDH), EC 4.2.1.19
   D-erythro-1-(Imidazol-4-yl)glycerol 3-phosphate => H2O + 3-(Imidazol-4-yl)-2-oxopropyl phosphate  (cytosol)
   Genes: hisB
   Rhea 11041, 11043; KEGG R03457; MetaNetX MNXR100813

8. Histidinol-phosphate transaminase (HSTPT), EC 2.6.1.9
   L-Glutamate + 3-(Imidazol-4-yl)-2-oxopropyl phosphate => 2-Oxoglutarate + L-Histidinol phosphate  (cytosol)
   Genes: hisC
   Rhea 23747, 23745; KEGG R03243; MetaNetX MNXR95852

9. Histidinol-phosphatase (HISTP), EC 3.1.3.15
   H2O + L-Histidinol phosphate => L-Histidinol + Phosphate  (cytosol)
   Genes: hisB
   Rhea 14466, 14467; KEGG R03013; MetaNetX MNXR100642

10. Histidinol dehydrogenase (HISTD), EC 1.1.1.23
   H2O + L-Histidinol + 2 NAD+ => 3 H+ + L-Histidine + 2 NADH  (cytosol)
   Genes: hisD
   Rhea 20641, 20642; KEGG R01158; MetaNetX MNXR100587

Genes: hisG, hisD, hisB, hisC, hisH, hisF, hisIE, hisA, prs